References for The Glycophorin (GPh) Family (TC 8.A.168)
========================================================

Altable, M. and J.M. de la Serna. (2021). Protection against COVID-19 in African population: Immunology, genetics, and malaria clues for therapeutic targets. Virus Res 299: 198347.
Blanchard, D. (1990). Human red cell glycophorins: biochemical and antigenic properties. Transfus Med Rev 4: 170-186.
Blazhynska, M., J.C. Gumbart, H. Chen, E. Tajkhorshid, B. Roux, and C. Chipot. (2023). A Rigorous Framework for Calculating Protein-Protein Binding Affinities in Membranes. J Chem Theory Comput 19: 9077-9092.
Cartron, J.P. and C. Rahuel. (1992). Human erythrocyte glycophorins: protein and gene structure analyses. Transfus Med Rev 6: 63-92.
Hsu, K., T.Y. Lee, J.Y. Lin, and P.L. Chen. (2022). A Balance between Transmembrane-Mediated ER/Golgi Retention and Forward Trafficking Signals in Glycophorin-Anion Exchanger-1 Interaction. Cells 11:.
Kodippili, G.C., K. Giger, K.S. Putt, and P.S. Low. (2020). DARC, Glycophorin A, Band 3, and GLUT1 Diffusion in Erythrocytes: Insights into Membrane Complexes. Biophys. J. 119: 1749-1759.
Lee, P.Y., A. Sahoo, and S. Matysiak. (2023). Folding and modulation of the helical conformation of Glycophorin A by point mutations. Phys Chem Chem Phys 25: 10885-10893.
Pasvol, G., B. Clough, and J. Carlsson. (1992). Malaria and the red cell membrane. Blood Rev 6: 183-192.
Takakuwa, Y. (2001). Regulation of red cell membrane protein interactions: implications for red cell function. Curr Opin Hematol 8: 80-84.